thiamine pyridinylase
Rhea reaction RHEA:17697

Enzyme classification: EC 2.5.1.2, thiamine pyridinylase
Equation: pyridine + thiamine = heteropyrithiamine + 5-(2-hydroxyethyl)-4-methylthiazole
Participants:
- pyridine: CHEBI:16227; formula C5H5N, charge 0; SMILES c1ccncc1
- thiamine [thiamine(1+)]: CHEBI:18385; formula C12H17N4OS, charge 1; SMILES Cc1ncc(C[n+]2csc(CCO)c2C)c(N)n1
- heteropyrithiamine [1-[(4-amino-2-methylpyrimidin-5-yl)methyl]pyridinium]: CHEBI:11222; formula C11H13N4, charge 1; SMILES Cc1ncc(C[n+]2ccccc2)c(N)n1
- 5-(2-hydroxyethyl)-4-methylthiazole: CHEBI:17957; formula C6H9NOS, charge 0; SMILES Cc1ncsc1CCO
Reaction SMILES (left to right): C1=CC=NC=C1.CC1=NC=C(C[N+]2=CSC(CCO)=C2C)C(N)=N1>>CC1=NC=C(C[N+]2=CC=CC=C2)C(N)=N1.CC1=C(CCO)SC=N1
Status: approved, chemically balanced.
Gene Ontology function: GO:0050332 thiamine pyridinylase activity
Cross-references: KEGG R02863; MetaCyc THIAMIN-PYRIDINYLASE-RXN

Enzymes curated in Swiss-Prot (1 proteins, 1 organisms):
- Paenibacillus thiaminolyticus (Bacillus thiaminolyticus): Thiaminase-1 (P45741; experimental; PMID:8631946)

Literature: PMID:4966932, PMID:9843405
